Pathway figure: A hypothetical model for the mechanism behind HCPro (helper component proteinase)‐mediated enhancement of Potato virus X (PVX) gene expression
Paper: Disruption of the methionine cycle and reduced cellular gluthathione levels underlie potex–potyvirus synergism in Nicotiana benthamiana . Swarnalok De, et al. Mol Plant Pathol. 2018 Aug;19(8):1820-1835. PMC6638099, F7

Caption: A hypothetical model for the mechanism behind HCPro (helper component proteinase)‐mediated enhancement of Potato virus X (PVX) gene expression. (A) Schematic representation of the methionine cycle and how it is connected with the trans‐sulfuration and glutathione (GSH) biosynthesis pathways. S‐Adenosyl‐l‐methionine synthetase (SAMS) and S‐adenosyl‐l‐homocysteine hydrolase (SAHH), the major players of the methionine cycle, are at the heart of the model proposed. The role of SAMS is to convert methionine (MET) into S‐adenosyl‐l‐methionine (SAM). A methyl transferase (MT) [Hua enhancer 1 (HEN1) in this case] then uses SAM as its substrate to methylate its subject [small RNA (sRNA) in this case]. In this reaction, S‐Adenosyl‐l‐homocysteine (SAH) is produced as a byproduct. SAH is a potential feedback inhibitor for most of the MTs, including HEN1, and hence it needs to be hydrolysed by SAHH. As a result, adenosine and homocysteine (HCY) are produced. Methionine synthase (MS) further catalyses the conversion of HCY to MET, thus closing the circuit. However, there is another route for HCY to enter the methionine cycle. This is via the trans‐sulfuration pathway, where cysteine (Cys) acts as a precursor to HCY. Cys is also a precursor for GSH biosynthesis further downstream. (B) Putative alterations in the flow of metabolites in the concerned pathways on PVX–Potato virus A (PVA) mixed infection. In the context of potyvirus infection, HCPro has already been shown to interact with SAMS and to reduce its activity. The product of SAMS, SAM, is a universal methyl donor and an important metabolite, which takes part in various cellular pathways. PVX, being a capped virus, also depends on SAM for cap methylation. Interaction of HCPro with SAHH causes the overaccumulation of SAH in the system, HEN1 inhibition and the destabilization of small interfering RNAs (siRNAs), which is reflected as a higher PVX titre. Another direct effect of SAHH downregulation is debilitated conversion of SAH to HCY, which is predicted to pull Cys flux towards the methionine cycle via the trans‐sulfuration pathway, depriving GSH of its fair share of Cys. This is reflected in lower GSH production downstream, leading to a remarkably reduced GSH concentration. In addition, this condition upregulates PVX gene expression. Moreover, GSH reduction changes the cellular redox homeostasis, which may be reflected as the increased pathogenicity of PVX during synergistic PVX–PVA interaction.
